A lipid-related gene of Mus musculus (LIPID MAPS Proteome Database).

GO function: fructosamine-3-kinase activity (IDA)
GO process: fructosamine metabolic process (IDA)
GO component: cytosol (ISO)
Domains: Fructosamine/Ketosamine-3-kinase; Protein kinase-like domain

The entry described above is Fn3k, fructosamine 3 kinase (Mus musculus).